Organism: Arabidopsis thaliana
Source: PlantGSEA

Genes (78):
- AT2G40205 (Ribosomal protein L41 family)
- ACS8 (1-amino-cyclopropane-1-carboxylate synthase 8)
- AT4G30410 (sequence-specific DNA binding transcription factor)
- PGIP1 (polygalacturonase inhibiting protein 1)
- AT2G37130 (Peroxidase superfamily protein)
- PR-1-LIKE (pathogenesis-related protein-1-like protein)
- ACO1 (aconitase 1)
- AT4G16260 (Glycosyl hydrolase superfamily protein)
- NAC071 (NAC domain containing protein 71)
- EXPA10 (expansin A10)
- SAG21 (senescence-associated gene 21)
- AT5G18470 (Curculin-like (mannose-binding) lectin family protein)
- AT1G10640 (Pectin lyase-like superfamily protein)
- AT5G10040 (uncharacterized protein)
- AT5G47550 (Cystatin/monellin superfamily protein)
- CWLP (cell wall-plasma membrane linker protein)
- ARL (ARGOS-like protein)
- AT1G30515 (GATA zinc finger protein)
- IAA5 (indole-3-acetic acid inducible 5)
- HTA6 (histone H2A 6)
- WRKY23 (WRKY DNA-binding protein 23)
- WAG2 (Protein kinase superfamily protein)
- DIR1 (Bifunctional inhibitor/lipid-transfer protein/seed storage 2S albumin superfamily protein)
- AT5G01210 (HXXXD-type acyl-transferase family protein)
- PR5 (pathogenesis-related protein 5)
- AT4G10270 (Wound-responsive family protein)
- AZI1 (azelaic acid induced 1)
- ORS1 (ORGAN SIZE-like protein)
- GH3.3 (Auxin-responsive GH3 family protein)
- AT3G55720 (replication factor C subunit, putative (DUF620))
- ESE3 (Integrase-type DNA-binding superfamily protein)
- AT1G60590 (Pectin lyase-like superfamily protein)
- FAF3 (FANTASTIC four-like protein (DUF3049))
- AT1G09750 (Eukaryotic aspartyl protease family protein)
- LRP1 (Lateral root primordium (LRP) protein-like protein)
- AT5G22460 (alpha/beta-Hydrolases superfamily protein)
- AT1G53070 (Legume lectin family protein)
- ETR2 (Signal transduction histidine kinase, hybrid-type, ethylene sensor)
- AXR3 (AUX/IAA transcriptional regulator family protein)
- AT5G54970 (uncharacterized protein)
- TSA1 (TSK-associating protein 1)
- FIB2 (fibrillarin 2)
- AT4G33070 (Thiamine pyrophosphate dependent pyruvate decarboxylase family protein)
- bHLH093 (beta HLH protein 93)
- AT1G12080 (Vacuolar calcium-binding protein-like protein)
- CEL3 (cellulase 3)
- AT2G41820 (Leucine-rich repeat protein kinase family protein)
- EXPA1 (expansin A1)
- MAPKKK14 (mitogen-activated protein kinase kinase kinase 14)
- XTH7 (xyloglucan endotransglucosylase/hydrolase 7)
- LP1 (lipid transfer protein 1)
- AT1G19530 (DNA polymerase epsilon catalytic subunit A)
- EBF2 (EIN3-binding F box protein 2)
- AT1G62500 (Bifunctional inhibitor/lipid-transfer protein/seed storage 2S albumin superfamily protein)
- HSP60 (heat shock protein 60)
- PDF1.2 (plant defensin 1.2)
- IAMT1 (IAA carboxylmethyltransferase 1)
- HCHIB (basic chitinase)
- AT2G43590 (Chitinase family protein)
- AGP24 (arabinogalactan protein 24)
- AT5G13140 (Pollen Ole e 1 allergen and extensin family protein)
- AT1G59740 (Major facilitator superfamily protein)
- GAMMA-H2AX (gamma histone )
- AT4G14930 (Survival protein SurE-like phosphatase/nucleotidase)
- AT5G55450 (Bifunctional inhibitor/lipid-transfer protein/seed storage 2S albumin superfamily protein)
- AT2G44040 (Dihydrodipicolinate reductase, bacterial/plant)
- GH9B13 (glycosyl hydrolase 9B13)
- AT1G10585 (basic helix-loop-helix (bHLH) DNA-binding superfamily protein)
- ELP (extensin-like protein)
- AT2G17500 (Auxin efflux carrier family protein)
- PDF1.2b (plant defensin 1.2b)
- AT5G20820 (SAUR-like auxin-responsive protein family)
- ARGOS (auxin-regulated gene involved in organ size)
- AT4G13180 (NAD(P)-binding Rossmann-fold superfamily protein)
- DFL1 (Auxin-responsive GH3 family protein)
- PIP2E (plasma membrane intrinsic protein 2E)
- DGR2 (transmembrane protein, putative (Protein of unknown function, DUF642))
- GASA6 (Gibberellin-regulated family protein)

Up- regulated expressed Arabidopsis thaliana (Ws-2) genes _Supplemental Figure 4 that are affected either by C58 or GV3101 at 6hpi (DatasetsS 1 PubmedID:19794116)

Gene list: LEEA_WS-2_C58-GV3101-AT-6HPI_UP
Agrobacterium tumefaciens causes crown gall disease by transferring and integrating bacterial DNA (T-DNA) into the plant genome. To examine the physiological changes and adaptations during Agrobacterium-induced tumor development, we compared the profiles of salicylic acid (SA), ethylene (ET), jasmonic acid (JA), and auxin (indole-3-acetic acid [IAA]) with changes in the Arabidopsis thaliana transcriptome. Our Data indicate that host responses were much stronger toward the oncogenic strain C58 than to the disarmed strain GV3101 and that auxin acts as a key modulator of the Arabidopsis¨CAgrobacterium interaction. at initiation of infection, elevated levels of IAA and ET were associated with the induction of host genes involved in IAA, but not ET signaling. After T-DNA integration, SA as well as IAA and ET accumulated, but JA did not. This did not correlate with SA-controlled pathogenesis-related gene expression in the host, although high SA levels in mutant plants prevented tumor development, while low levels promoted it. Our Data are consistent with a scenario in which ET and later on SA control virulence of agrobacteria, whereas ET and auxin stimulate neovascularization during tumor formation. We suggest that crosstalk among IAA, ET, and SA balances pathogen defense launched by the host and tumor growth initiated by agrobacteria
Authors: Liming Lai and Xijin Ge
Collection: Literature
